# C8x-C8y:*-X:C8y+N5x-C8y+N5x
KEGG reaction class RC03431 (atom-type changes at the reaction centre, the different atoms and the matched atoms)

Substrate-product pairs
* (R)-2-Aza-beta-tyrosyl-[pcp] / (R)-2-Aza-3-chloro-beta-tyrosyl-[pcp]

Reactions
* (R)-2-Aza-beta-tyrosyl-[pcp] + FADH2 + Cl- + Oxygen + H+ <=> (R)-2-Aza-3-chloro-beta-tyrosyl-[pcp] + FAD + 2 H2O (R11393)

Pathways
* Biosynthesis of enediyne antibiotics (rn01059)
* Metabolic pathways (rn01100)
* Biosynthesis of secondary metabolites (rn01110)

Orthologs
* FAD-dependent halogenase [EC:1.14.19.-] (K16431)
* flavin reductase (K21185)
